HHAT G278V doesn't palmitoylate Hh-Np

Organism: Homo sapiens
Source: Reactome R-HSA-5658034

A loss-of-function mutation in HHAT that abrogates palmitoylation of Hh ligand is associated with Syndromic 46, XY Disorder of Sex Development, which results in testis dysgenesis (Callier et al, 2014).
Evidence (PubMed): 24784881

Part of: Hh mutants abrogate ligand secretion

Steps:

Reaction 1: HHAT G287V doesn't palmitoylate Hh-Np
Failed reaction: it does not take place, and no products form. Normal inputs: N-terminal CHOL-Hh fragments
Location: endoplasmic reticulum lumen
Defective catalyst: HHAT G287V [endoplasmic reticulum membrane], lacking its normal obsolete O-acyltransferase activity (EC 2.3.1)
A G287V loss-of-function mutation in HHAT was identified in a rare case of Syndromic 46, XY Disorder of Sex Development, which results in testis dysgenesis. The mutation does not affect the stability, localization or expression level of the HHAT when expressed from a plasmid in COS-1 cells, but the mutant protein is unable to palmitoylate SHH or DHH in an in vitro assay and expression of the HHAT loss-of-function gene in mice recapitulates the phenotypes seen in the human patient (Callier et al, 2014). These findings support a role for DHH signaling in testis development, consistent with earlier reports (Umehara et al, 2000; Canto et al, 2004; Canto et al, 2005; Das et al, 2011).
Where:
  N-terminal CHOL-Hh fragments = any of CHOL-SHH(24-197), CHOL-DHH(23-198), CHOL-IHH(28-202)
  CHOL-SHH(24-197): with glycine cholesterol ester at 197
  CHOL-DHH(23-198): with glycine cholesterol ester at 198
  CHOL-IHH(28-202): with glycine cholesterol ester at 202
Evidence (PubMed): 24784881, 11017805, 15356051, 21816240, 16390857

Participating genes (4): DHH, HHAT, IHH, SHH